# cytochrome o ubiquinol oxidase subunit I
KEGG ortholog K02298
Symbol: cyoB
EC: 7.1.1.3

Reactions catalysed:
  2 Ubiquinol + Oxygen + 8 H+ <=> 2 Ubiquinone + 2 H2O + 8 H+ (R11335)
  2 Hydroquinone + Oxygen + 8 H+ <=> 2 Quinone + 2 H2O + 8 H+ (R13247)

Pathways:
  Oxidative phosphorylation (map00190)
  Metabolic pathways (map01100)

Modules:
  Cytochrome o ubiquinol oxidase (M00417)

Functional classification:
  Enzymes > 7. Translocases > 7.1  Catalysing the translocation of protons > 7.1.1  Linked to oxidoreductase reactions > 7.1.1.3  ubiquinol oxidase (H+-transporting)

Genes in model organisms:
  Escherichia coli K-12 MG1655: cyoB
  Pseudomonas aeruginosa PAO1: cyoB

Cross-references:
  COG: COG0843
  GO: 0008827 0009486 0016682
  TC: 3.D.4.5

References:
  Chepuri V et al. The sequence of the cyo operon indicates substantial structural similarities between the cytochrome o ubiquinol oxidase of Escherichia coli and the aa3-type family of cytochrome c oxidases. J Biol Chem 265:11185-92 (1990) PMID:2162835
